MNXR204360: reaction in the MetaNetX namespace

Reaction: (S)-carnitine (MNXM1105736) + (9Z)-octadecenoyl-CoA (MNXM1364155) = CoA (MNXM727276) + O-(9Z)-octadecenoyl-(R)-carnitine (MNXM737565)
Mass and charge balanced.

The same reaction in each source database:
- VMH C181CPT1: L-Carnitine + Octadecenoyl-CoA (n-C18:1CoA) => Coenzyme A + octadecenoyl carnitine
- VMH C181CPT2: Coenzyme A + octadecenoyl carnitine => L-Carnitine + Octadecenoyl-CoA (n-C18:1CoA)
- VMH C181CPT2rbc: Coenzyme A + octadecenoyl carnitine => L-Carnitine + Octadecenoyl-CoA (n-C18:1CoA)
- VMH HMR_2827: Coenzyme A + octadecenoyl carnitine => L-Carnitine + Octadecenoyl-CoA (n-C18:1CoA)
